One subsystem of iEC55989_1330, a genome-scale metabolic model of Escherichia coli 55989: 117 reactions and 78 genes.

- 2 H+ [periplasm] + Selenate [periplasm] → 2 H+ [cytosol] + Selenate [cytosol]. Selenate transport via proton symport (periplasm), encoded by cysA [EC55989_2711] and cysP [EC55989_2714] and cysU [EC55989_2713] and cysW [EC55989_2712].
- Menaquinol 8 + Selenate → H2O + Menaquinone 8 + Selenite in the cytosol. Selenate reductase, encoded by ynfE [EC55989_1752] and ynfF [EC55989_1753] and ynfG [EC55989_1754] and ynfH [EC55989_1755].
- 4 Reduced glutathione + 2 H+ + Selenite → Selenodiglutathione + Oxidized glutathione + 3 H2O in the cytosol. Selenate glutathione reductase, no gene assigned.
- Selenodiglutathione + H+ + NADPH → Glutathiolselenolate + Reduced glutathione + NADP+ in the cytosol. Selenate glutathione reductase II, no gene assigned.
- Glutathiolselenolate + NADPH → Reduced glutathione + NADP+ + Selenide in the cytosol. Selenate glutathione reductase III, no gene assigned.
- Arsenate + 2 Reduced glutathione → Arsenite + Oxidized glutathione + H2O in the cytosol. Arsenate reductase (EC 1.20.4.1), encoded by arsC [EC55989_3944] and grxB [EC55989_1177].
- Silver [cytosol] + H+ [extracellular space] → Silver [extracellular space] + H+ [cytosol]. Silver transport out via proton antiport, encoded by cusC [EC55989_0563] and cusF [EC55989_0564] and cusB [EC55989_0565] and cusA [EC55989_0566].
- 2 Aerobactin + FADH2 → 2 Aerobactin minus Fe3 + FAD + 2 Fe2+ + 2 H+ in the cytosol. Aerobactin reductase, no gene assigned.
- Aerobactin minus Fe3 [cytosol] + H+ [periplasm] → Aerobactin minus Fe3 [periplasm] + H+ [cytosol]. Aerobactin secretion (to periplasm), no gene assigned.
- Fe2+ [cytosol] + H+ [periplasm] → Fe2+ [periplasm] + H+ [cytosol]. Iron (Fe+2) transport out via proton antiport (periplasm), encoded by fieF [EC55989_4393].
- 4 Fe2+ + 4 H+ + O2 → 4 Iron (Fe3+) + 2 H2O in the periplasm. Ferroxidase (EC 1.16.3.1), encoded by cueO [EC55989_0116].
- ATP [cytosol] + Iron (Fe3+) [periplasm] + H2O [cytosol] → ADP [cytosol] + Iron (Fe3+) [cytosol] + H+ [cytosol] + Phosphate [cytosol]. Iron (III) transport via ABC system (periplasm to cytoplasm) (EC 3.6.3.30), no gene assigned.
- ATP [cytosol] + Fe2+ [periplasm] + H2O [cytosol] → ADP [cytosol] + Fe2+ [cytosol] + H+ [cytosol] + Phosphate [cytosol]. Iron (II) transport via ABC system (periplasm), encoded by feoB [EC55989_3817].
- Fe2+ [periplasm] + H+ [periplasm] → Fe2+ [cytosol] + H+ [cytosol]. Iron (II) transport in via proton symport (periplasm), encoded by mntH [EC55989_2687].
- Fe2+ [periplasm] → Fe2+ [cytosol]. Iron (+2) transport in via permease (no H+), encoded by ygiE [EC55989_3455].
- 2 Aerobactin + Reduced FMN → 2 Aerobactin minus Fe3 + 2 Fe2+ + FMN + 2 H+ in the cytosol. Aerobactin reductase, no gene assigned.
- 2 Aerobactin + Reduced riboflavin → 2 Aerobactin minus Fe3 + 2 Fe2+ + 2 H+ + Riboflavin in the cytosol. Aerobactin reductase, no gene assigned.
- Aerobactin minus Fe3 + Iron (Fe3+) → Aerobactin in the extracellular space. Aerobactin Fe-loading reaction (spontaneous), spontaneous (no gene).
- Calcium [cytosol] + H+ [periplasm] → Calcium [periplasm] + H+ [cytosol]. Calcium (Ca+2) transport out via proton antiport (periplasm), encoded by chaA [EC55989_1314].
- Calcium [cytosol] + Sodium [periplasm] ⇌ Calcium [periplasm] + Sodium [cytosol]. Calcium / sodium antiporter (1:1), encoded by yrbG [EC55989_3614].
- 2 Chloride [periplasm] + H+ [cytosol] → 2 Chloride [cytosol] + H+ [periplasm]. Chloride transport out via proton antiport (2:1) (periplasm), encoded by clcA [EC55989_0149] or clcB [EC55989_1757].
- 2 Coprogen + FADH2 → 2 Coprogen unloaded (no Fe(III)) + FAD + 2 Fe2+ + 2 H+ in the cytosol. Coprogen(Fe(III)) reductase, no gene assigned.
- Coprogen unloaded (no Fe(III)) [cytosol] + H+ [periplasm] → Coprogen unloaded (no Fe(III)) [periplasm] + H+ [cytosol]. Coprogen unloaded secretion, no gene assigned.
- Coprogen unloaded (no Fe(III)) [periplasm] + H+ [periplasm] → Coprogen unloaded (no Fe(III)) [extracellular space] + H+ [cytosol]. Coprogen unloaded secretion (extracellular), no gene assigned.
- Coprogen unloaded (no Fe(III)) + Iron (Fe3+) → Coprogen in the extracellular space. Coprogen Fe-loading reaction (spontaneaous), spontaneous (no gene).
- 2 Coprogen + Reduced FMN → 2 Coprogen unloaded (no Fe(III)) + 2 Fe2+ + FMN + 2 H+ in the cytosol. Coprogen(Fe(III)) reductase, no gene assigned.
- 2 Coprogen + Reduced riboflavin → 2 Coprogen unloaded (no Fe(III)) + 2 Fe2+ + 2 H+ + Riboflavin in the cytosol. Coprogen(Fe(III)) reductase, no gene assigned.
- ATP [cytosol] + Cu+ [cytosol] + H2O [cytosol] → ADP [cytosol] + Cu+ [periplasm] + H+ [cytosol] + Phosphate [cytosol]. Copper (Cu +1) ABC transporter (periplasm) (EC 3.6.3.54), encoded by copA [EC55989_0497].
- 4 Cu+ + 4 H+ + O2 → 4 Copper + 2 H2O in the periplasm. Cuprous Oxidase (Cu+1) (EC 1.16.3), encoded by cueO [EC55989_0116].
- Copper [periplasm] → Copper [cytosol]. Copper transport in via permease (no H+), encoded by ygiE [EC55989_3455].
- ATP [cytosol] + Copper [cytosol] + H2O [cytosol] → ADP [cytosol] + Copper [periplasm] + H+ [cytosol] + Phosphate [cytosol]. Copper (Cu+2) ABC transporter (periplasm) (EC 3.6.3.4), encoded by zntA [EC55989_3877].
- Hydrogen cyanide + Thiosulfate → H+ + Sulfite + Thiocyanate in the periplasm. Cyanide sulfurtransferase (periplasmic) (EC 2.8.1.1), encoded by pspE [EC55989_1471].
- ATP [cytosol] + Fe(III)hydroxamate [periplasm] + H2O [cytosol] → ADP [cytosol] + Fe(III)hydroxamate [cytosol] + H+ [cytosol] + Phosphate [cytosol]. Ferric-dicitrate transport via ABC system (periplasm), encoded by fhuB [EC55989_0147] and fhuC [EC55989_0145] and fhuD [EC55989_0146].
- FADH2 + 2 Fe(III)hydroxamate → FAD + 2 Fe2+ + 2 Fe(III)hydoxamate, unloaded + 2 H+ in the cytosol. Fe(III)hydroxamate reductase, no gene assigned.
- Fe(III)hydoxamate, unloaded [cytosol] + H+ [periplasm] → Fe(III)hydoxamate, unloaded [periplasm] + H+ [cytosol]. Fe(III)hydroxamate unloaded secretion, no gene assigned.
- Fe(III)hydoxamate, unloaded [periplasm] + H+ [periplasm] → Fe(III)hydoxamate, unloaded [extracellular space] + H+ [cytosol]. Fe(III)hydroxamate unloaded secretion (extracellular), no gene assigned.
- Iron (Fe3+) + Fe(III)hydoxamate, unloaded → Fe(III)hydroxamate in the extracellular space. Fe(III) hydroxamate Fe-loading reaction (spontaneaous), spontaneous (no gene).
- 2 Fe(III)hydroxamate + Reduced FMN → 2 Fe2+ + 2 Fe(III)hydoxamate, unloaded + FMN + 2 H+ in the cytosol. Fe(III)hydroxamate reductase, no gene assigned.
- 2 Fe(III)hydroxamate + Reduced riboflavin → 2 Fe2+ + 2 Fe(III)hydoxamate, unloaded + 2 H+ + Riboflavin in the cytosol. Fe(III)hydroxamate reductase, no gene assigned.
- ATP [cytosol] + Ferrichrome [periplasm] + H2O [cytosol] → ADP [cytosol] + Ferrichrome [cytosol] + H+ [cytosol] + Phosphate [cytosol]. Ferrichrome transport via ABC system (periplasm) (EC 3.6.3.34), encoded by fhuB [EC55989_0147] and fhuC [EC55989_0145] and fhuD [EC55989_0146].
- FADH2 + 2 Ferrichrome → FAD + 2 Fe2+ + 2 Ferrichrome minus Fe(III) + 2 H+ in the cytosol. Ferrichrome reductase, no gene assigned.
- Ferrichrome minus Fe(III) [cytosol] + H+ [periplasm] → Ferrichrome minus Fe(III) [periplasm] + H+ [cytosol]. Ferrichrome (minus Fe) secretion (to periplasm), no gene assigned.
- Ferrichrome minus Fe(III) [periplasm] + H+ [periplasm] → Ferrichrome minus Fe(III) [extracellular space] + H+ [cytosol]. Ferrichrome (minus Fe) secretion (to extracellular), no gene assigned.
- Iron (Fe3+) + Ferrichrome minus Fe(III) → Ferrichrome in the extracellular space. Ferrichrome Fe(III)-loading reaction (spontaneous), spontaneous (no gene).
- 2 Ferrichrome + Reduced FMN → 2 Fe2+ + 2 Ferrichrome minus Fe(III) + FMN + 2 H+ in the cytosol. Ferrichrome reductase, no gene assigned.
- 2 Ferrichrome + Reduced riboflavin → 2 Fe2+ + 2 Ferrichrome minus Fe(III) + 2 H+ + Riboflavin in the cytosol. Ferrichrome reductase, no gene assigned.
- ATP [cytosol] + Fe-enterobactin [periplasm] + H2O [cytosol] → ADP [cytosol] + Fe-enterobactin [cytosol] + H+ [cytosol] + Phosphate [cytosol]. Fe-enterobactin transport via ABC system (periplasm) (EC 3.6.3.34), encoded by fepB [EC55989_0584] and fepC [EC55989_0580] and fepD [EC55989_0582] and fepG [EC55989_0581].
- Fe-enterobactin + 3 H2O → 3 2,3-dihydroxybenzoylserine + Iron (Fe3+) + 3 H+ in the cytosol. Enterochelin Esterase (Fe containing), encoded by fes [EC55989_0576].
- FADH2 + 2 Fe-enterobactin → 2 Enterochelin + FAD + 2 Fe2+ + 2 H+ in the cytosol. Fe-enterobactin reduction (Fe(III)-unloading), no gene assigned.
- Enterochelin + 3 H2O → 3 2,3-dihydroxybenzoylserine + 3 H+ in the cytosol. Enterochelin Esterase (EC 3.1.1), encoded by fes [EC55989_0576].
- Enterochelin + H2O → 2-3-dihydroxybenzoylserine trimer in the cytosol. Enterobactin hydrolase, encoded by fes [EC55989_0576].
- 2 Fe-enterobactin + Reduced FMN → 2 Enterochelin + 2 Fe2+ + FMN + 2 H+ in the cytosol. Fe-enterobactin reduction (Fe(III)-unloading), no gene assigned.
- 2 Fe-enterobactin + Reduced riboflavin → 2 Enterochelin + 2 Fe2+ + 2 H+ + Riboflavin in the cytosol. Fe-enterobactin reduction (Fe(III)-unloading), no gene assigned.
- Enterochelin [periplasm] + H+ [periplasm] → Enterochelin [extracellular space] + H+ [cytosol]. Enterochelin transport (secretion periplasm), encoded by tolC [EC55989_3451].
- Enterochelin + Iron (Fe3+) → Fe-enterobactin in the extracellular space. Enterobactin Fe(III) binding (spontaneous), spontaneous (no gene).
- ATP [cytosol] + Generic ferrioxamine-Fe-III [periplasm] + H2O [cytosol] → ADP [cytosol] + Generic ferrioxamine-Fe-III [cytosol] + H+ [cytosol] + Phosphate [cytosol]. Ferroxamine transport via ABC system (periplasm), encoded by fhuB [EC55989_0147] and fhuC [EC55989_0145] and fhuD [EC55989_0146].
- FADH2 + 2 Generic ferrioxamine-Fe-III → FAD + 2 Fe2+ + 2 Ferroxamine minus Fe(3) + 2 H+ in the cytosol. Ferroxamine reductase, encoded by fhuF [EC55989_5029].
- Ferroxamine minus Fe(3) [cytosol] + H+ [periplasm] → Ferroxamine minus Fe(3) [periplasm] + H+ [cytosol]. Ferroxamine (minus Fe3) secretion (to periplasm), no gene assigned.
- Ferroxamine minus Fe(3) [periplasm] + H+ [periplasm] → Ferroxamine minus Fe(3) [extracellular space] + H+ [cytosol]. Ferroxamine (minus Fe3) secretion (to extracellular), no gene assigned.
- Iron (Fe3+) + Ferroxamine minus Fe(3) → Generic ferrioxamine-Fe-III in the extracellular space. Ferroxamine Fe3-loading reaction (spontaneous), spontaneous (no gene).
- 2 Generic ferrioxamine-Fe-III + Reduced FMN → 2 Fe2+ + 2 Ferroxamine minus Fe(3) + FMN + 2 H+ in the cytosol. Ferroxamine reductase, encoded by fhuF [EC55989_5029].
- 2 Generic ferrioxamine-Fe-III + Reduced riboflavin → 2 Fe2+ + 2 Ferroxamine minus Fe(3) + 2 H+ + Riboflavin in the cytosol. Ferroxamine reductase, encoded by fhuF [EC55989_5029].
- Reduced FMN + Isethionic acid + O2 → FMN + Glycolaldehyde + H2O + H+ + Sulfite in the cytosol. FMNH2-dependent monooxygenase (EC 1.14.14.5), encoded by ssuD [EC55989_0984].
- Reduced FMN + Methanesulfonate + O2 → Formaldehyde + FMN + H2O + H+ + Sulfite in the cytosol. FMNH2-dependent monooxygenase (methanesulfonate) (EC 1.14.14.34, 1.14.14.5), encoded by ssuD [EC55989_0984].
- Ethanesulfonate + Reduced FMN + O2 → Acetaldehyde + FMN + H2O + H+ + Sulfite in the cytosol. FMNH2-dependent monooxygenase (ethanesulfonate), encoded by ssuD [EC55989_0984].
- Butanesulfonate + Reduced FMN + O2 → Butanal + FMN + H2O + H+ + Sulfite in the cytosol. FMNH2-dependent monooxygenase (butanesulfonate) (EC 1.14.14.5), encoded by ssuD [EC55989_0984].
- Reduced FMN + O2 + Sulfoacetate → FMN + Glyoxylate + H2O + H+ + Sulfite in the cytosol. FMNH2-dependent monooxygenase (sulfoacetate), encoded by ssuD [EC55989_0984].
- ATP [cytosol] + Fe(III)dicitrate [periplasm] + H2O [cytosol] → ADP [cytosol] + 2 Citrate [cytosol] + Iron (Fe3+) [cytosol] + H+ [cytosol] + Phosphate [cytosol]. Iron transport from ferric-dicitrate via ABC system (periplasm), encoded by fecB [EC55989_4963] and fecC [EC55989_4962] and fecD [EC55989_4961] and fecE [EC55989_4959].
- Hydrogen sulfide + 2 O2 → 2 H+ + Sulfate in the cytosol. Hydrogen sulfide oxidation, no gene assigned.
- ATP [cytosol] + Ferric 2,3-dihydroxybenzoylserine [periplasm] + H2O [cytosol] → ADP [cytosol] + Ferric 2,3-dihydroxybenzoylserine [cytosol] + H+ [cytosol] + Phosphate [cytosol]. Ferric 2,3-dihydroxybenzoylserine transport via ABC system (periplasm), encoded by fepB [EC55989_0584] and fepC [EC55989_0580] and fepD [EC55989_0582] and fepG [EC55989_0581].
- Ferric 2,3-dihydroxybenzoylserine → 2,3-dihydroxybenzoylserine + Iron (Fe3+) in the cytosol. Release of Fe(III) from ferric 2,3-dihydroxybenzoylserine, no gene assigned.
- ATP [cytosol] + H2O [cytosol] + Mercury charged 2 [cytosol] → ADP [cytosol] + H+ [cytosol] + Mercury charged 2 [periplasm] + Phosphate [cytosol]. Mercury (Hg+2) ABC transporter (periplasm), encoded by zntA [EC55989_3877].
- H+ [periplasm] + Mercury charged 2 [cytosol] → H+ [cytosol] + Mercury charged 2 [periplasm]. Mercury (Hg+2) transport out via proton antiport (periplasm), encoded by fieF [EC55989_4393].
- Magnesium [periplasm] → Magnesium [cytosol]. Magnesium (+2) transport in via diffusion, encoded by corA [EC55989_4289].
- 2 H+ [cytosol] + Magnesium [periplasm] ⇌ 2 H+ [periplasm] + Magnesium [cytosol]. Magnesium (Mg+2) transport in/out via proton antiport (periplasm), no gene assigned.
- ATP [cytosol] + H2O [cytosol] + Magnesium [periplasm] → ADP [cytosol] + H+ [cytosol] + Magnesium [cytosol] + Phosphate [cytosol]. Magnesium (Mg+2) ABC transporter (ubtake, periplasm) (EC 3.6.3.2), encoded by mgtA [EC55989_4800].
- ATP [cytosol] + H2O [cytosol] + Molybdate [periplasm] → ADP [cytosol] + H+ [cytosol] + Molybdate [cytosol] + Phosphate [cytosol]. Molybdate transport via ABC system (periplasm) (EC 3.6.3.29), encoded by (modA [EC55989_0743] and modB [EC55989_0744] and modC [EC55989_0745]) or (cysA [EC55989_2711] and cysU [EC55989_2713] and cysW [EC55989_2712] and sbp [EC55989_4395]) or (cysA [EC55989_2711] and cysP [EC55989_2714] and cysU [EC55989_2713] and cysW [EC55989_2712]).
- Nitrous oxide [periplasm] ⇌ Nitrous oxide [cytosol]. Nitrious oxide transport (diffusion), spontaneous (no gene).
- 3 H+ [periplasm] + 2 Sodium [cytosol] → 3 H+ [cytosol] + 2 Sodium [periplasm]. Sodium proton antiporter (H:NA is 1.5) (periplasm), encoded by nhaB [EC55989_1281].
- 2 H+ [periplasm] + Sodium [cytosol] → 2 H+ [cytosol] + Sodium [periplasm]. Sodium proton antiporter (H:NA is 2) (periplasm), encoded by nhaA [EC55989_0016].
- H+ [periplasm] + Sodium [cytosol] → H+ [cytosol] + Sodium [periplasm]. Sodium transport out via proton antiport (cytoplasm to periplasm), encoded by cmr [EC55989_0887] or chaA [EC55989_1314].
- Ammonium [periplasm] ⇌ Ammonium [cytosol]. Ammonia reversible transport (periplasm), encoded by amtB [EC55989_0465] (can also be spontaneous).
- Nitric oxide [periplasm] ⇌ Nitric oxide [cytosol]. NO transport (diffusion), spontaneous (no gene).
- O2 [periplasm] ⇌ O2 [cytosol]. O2 transport via diffusion (periplasm), spontaneous (no gene).
- H+ [periplasm] + Phosphate [periplasm] ⇌ H+ [cytosol] + Phosphate [cytosol]. Phosphate reversible transport via symport (periplasm), encoded by pitB [EC55989_3403].
- ATP [cytosol] + H2O [cytosol] + Phosphate [periplasm] → ADP [cytosol] + H+ [cytosol] + 2 Phosphate [cytosol]. Phosphate transport via ABC system (uptake, periplasm) (EC 3.6.3.27), encoded by pstA [EC55989_4197] and pstB [EC55989_4196] and pstC [EC55989_4198] and pstS [EC55989_4199].
- H+ [periplasm] + Selenite [periplasm] → H+ [cytosol] + Selenite [cytosol]. Selenite transport via proton symport (periplasm), encoded by cysA [EC55989_2711] and cysP [EC55989_2714] and cysU [EC55989_2713] and cysW [EC55989_2712].
- Sulfur dioxide [periplasm] ⇌ Sulfur dioxide [cytosol]. SO2 transport via diffusion (periplasm), spontaneous (no gene).
- H+ [periplasm] + Sulfate [periplasm] → H+ [cytosol] + Sulfate [cytosol]. Sulfate transport in via proton symport (periplasm to cytoplasm), encoded by ychM [EC55989_1302].
- ATP [cytosol] + H2O [cytosol] + Sulfate [periplasm] → ADP [cytosol] + H+ [cytosol] + Phosphate [cytosol] + Sulfate [cytosol]. Sulfate transport via ABC system (periplasm) (EC 3.6.3.25), encoded by (cysA [EC55989_2711] and cysP [EC55989_2714] and cysU [EC55989_2713] and cysW [EC55989_2712]) or (modA [EC55989_0743] and modB [EC55989_0744] and modC [EC55989_0745]) or (cysA [EC55989_2711] and cysU [EC55989_2713] and cysW [EC55989_2712] and sbp [EC55989_4395]).
- ATP [cytosol] + H2O [cytosol] + Thiosulfate [periplasm] → ADP [cytosol] + H+ [cytosol] + Phosphate [cytosol] + Thiosulfate [cytosol]. Thiosulfate transport via ABC system (periplasm) (EC 3.6.3.25), encoded by (cysA [EC55989_2711] and cysP [EC55989_2714] and cysU [EC55989_2713] and cysW [EC55989_2712]) or (cysA [EC55989_2711] and cysU [EC55989_2713] and cysW [EC55989_2712] and sbp [EC55989_4395]).
- ATP [cytosol] + H2O [cytosol] + Tungstate [periplasm] → ADP [cytosol] + H+ [cytosol] + Phosphate [cytosol] + Tungstate [cytosol]. Tungstate transport via ABC system (periplasm) (EC 3.6.3.55), encoded by modA [EC55989_0743] and modB [EC55989_0744] and modC [EC55989_0745].
- ATP [cytosol] + H2O [cytosol] + Salmochelin-S4-Fe-III [periplasm] → ADP [cytosol] + H+ [cytosol] + Phosphate [cytosol] + Salmochelin-S4-Fe-III [cytosol]. Salmochelin S4 Fe III transport via ABC system periplasm, encoded by fepB [EC55989_0584] and fepC [EC55989_0580] and fepD [EC55989_0582] and fepG [EC55989_0581].
- Iron (Fe3+) + Salmochelin-S4 → Salmochelin-S4-Fe-III in the extracellular space. Salmochelin S4 Fe III binding spontaneous, spontaneous (no gene).
- Iron (Fe3+) + Salmochelin-S2 → Salmochelin-S2-Fe-III in the extracellular space. Salmochelin s2 Fe III sequestration, spontaneous (no gene).
- ATP [cytosol] + H2O [cytosol] + Salmochelin-S2-Fe-III [periplasm] → ADP [cytosol] + H+ [cytosol] + Phosphate [cytosol] + Salmochelin-S2-Fe-III [cytosol]. Salmochelin s2 Fe III transport via ABC system periplasm, encoded by fepB [EC55989_0584] and fepC [EC55989_0580] and fepD [EC55989_0582] and fepG [EC55989_0581].
- ATP [cytosol] + Cadmium [cytosol] + H2O [cytosol] → ADP [cytosol] + Cadmium [periplasm] + H+ [cytosol] + Phosphate [cytosol]. Cadmium (Cd+2) ABC transporter (periplasm) (EC 3.6.3.46, 3.6.3.3), encoded by zntA [EC55989_3877].
- Cadmium [periplasm] → Cadmium [cytosol]. Cadmium (+2) transport in via permease (no H+), encoded by ygiE [EC55989_3455].
- Cadmium [cytosol] + H+ [periplasm] → Cadmium [periplasm] + H+ [cytosol]. Cadmium (Cd+2) transport out via proton antiport (periplasm), encoded by fieF [EC55989_4393] or zitB [EC55989_0731].
- ATP [cytosol] + Co2+ [cytosol] + H2O [cytosol] → ADP [cytosol] + Co2+ [periplasm] + H+ [cytosol] + Phosphate [cytosol]. Cobalt (Co+2) ABC transporter (periplasm), encoded by zntA [EC55989_3877].
- Co2+ [periplasm] → Co2+ [cytosol]. Cobalt transport in via permease (no H+), encoded by ygiE [EC55989_3455] or corA [EC55989_4289].
- Co2+ [cytosol] + H+ [periplasm] → Co2+ [periplasm] + H+ [cytosol]. Cobalt (Co+2) transport out via proton antiport (periplasm), encoded by zitB [EC55989_0731] or fieF [EC55989_4393].
- ATP [cytosol] + H2O [cytosol] + Potassium [periplasm] → ADP [cytosol] + H+ [cytosol] + Potassium [cytosol] + Phosphate [cytosol]. Potassium ABC transporter (periplasm) (EC 3.6.3.10, 3.6.3.12), encoded by kdpA [EC55989_0682] and kdpB [EC55989_0681] and kdpC [EC55989_0680].
- H+ [periplasm] + Potassium [cytosol] → H+ [cytosol] + Potassium [periplasm]. Potassium transport out via proton antiport (periplasm), encoded by chaA [EC55989_1314] or cmr [EC55989_0887] or kefB [EC55989_3754] or kefC [EC55989_0047].
- H+ [periplasm] + Potassium [periplasm] → H+ [cytosol] + Potassium [cytosol]. Potassium transport in via proton symport (periplasm), encoded by (sapD [EC55989_1453] and trkA [EC55989_3706] and trkH [EC55989_4324]) or kch [EC55989_1348] or trkD [EC55989_4222].
- H+ [periplasm] + Manganese [cytosol] → H+ [cytosol] + Manganese [periplasm]. Manganese (Mn+2) transport out via proton antiport (periplasm), encoded by fieF [EC55989_4393] or zitB [EC55989_0731].
- Manganese [periplasm] → Manganese [cytosol]. Manganese transport in via permease (no H+), encoded by ygiE [EC55989_3455].
- ATP [cytosol] + H2O [cytosol] + Nickel [cytosol] → ADP [cytosol] + H+ [cytosol] + Nickel [periplasm] + Phosphate [cytosol]. Nickle (Ni+2) ABC transporter (periplasm) (EC 3.6.3.24), encoded by zntA [EC55989_3877].
- Nickel [periplasm] → Nickel [cytosol]. Nickel (+2) transport in via permease (no H+), encoded by corA [EC55989_4289].
- H+ [periplasm] + Nickel [cytosol] → H+ [cytosol] + Nickel [periplasm]. Nickle (Ni+2) transport out via proton antiport (periplasm), encoded by fieF [EC55989_4393] or zitB [EC55989_0731].
- ATP [cytosol] + H2O [cytosol] + Nickel [periplasm] → ADP [cytosol] + H+ [cytosol] + Nickel [cytosol] + Phosphate [cytosol]. Nickel transport via ABC system (uptake, periplasm) (EC 3.6.3.24), encoded by (nikA [EC55989_3884] and nikB [EC55989_3885] and nikC [EC55989_3886] and nikD [EC55989_3887] and nikE [EC55989_3888]) or mgtA [EC55989_4800].
- H+ [periplasm] + Nitrite [periplasm] ⇌ H+ [cytosol] + Nitrite [cytosol]. Nitrite transport in via proton symport, reversible (periplasm), encoded by nirC [EC55989_3773] or narK [EC55989_1321].
- Nitrite [cytosol] + Nitrate [periplasm] → Nitrite [periplasm] + Nitrate [cytosol]. Nitrate transport in via nitrite antiport (periplasm), encoded by narK [EC55989_1321].
- ATP [cytosol] + H2O [cytosol] + Zinc [cytosol] → ADP [cytosol] + H+ [cytosol] + Phosphate [cytosol] + Zinc [periplasm]. Zinc (Zn+2) ABC transporter, efflux (periplasm) (EC 3.6.3.5), encoded by zntA [EC55989_3877].
- Zinc [periplasm] → Zinc [cytosol]. Zinc transport in via permease (no H+), encoded by ygiE [EC55989_3455].
- H+ [periplasm] + Zinc [cytosol] → H+ [cytosol] + Zinc [periplasm]. Zinc (Zn+2) transport out via proton antiport (periplasm), encoded by fieF [EC55989_4393] or zitB [EC55989_0731].
- ATP [cytosol] + H2O [cytosol] + Zinc [periplasm] → ADP [cytosol] + H+ [cytosol] + Phosphate [cytosol] + Zinc [cytosol]. Zinc (Zn+2) transport via ABC system (periplasm) (EC 3.6.3.5), encoded by znuA [EC55989_2036] and znuB [EC55989_2038] and znuC [EC55989_2037].

Genes: cysA, cysP, cysU, cysW, ynfE, ynfF, ynfG, ynfH, cusC, cusF, cusB, cusA, arsC, grxB, chaA, yrbG, zntA, fieF, zitB, ygiE, clcA, clcB, corA, cueO, copA, pspE, fes, fhuB, fhuC, fhuD, fepB, fepC, fepD, fepG, tolC, fhuF, ssuD, feoB, mntH, fecB, fecC, fecD, fecE, kdpA, kdpB, kdpC, sapD, trkA, trkH, kch, trkD, cmr, kefB, kefC, mgtA, modA, modB, modC, sbp, nhaB, nhaA, amtB, nikA, nikB, nikC, nikD, nikE, nirC, narK, pitB, pstA, pstB, pstC, pstS, ychM, znuA, znuB, znuC

Subsystem: Inorganic Ion Transport and Metabolism